Curated chemical-gene interactions, Comparative Toxicogenomics Database
Organism: Cyprinus carpio

Effects on cell and tissue processes:
- the compound inhibits the reaction [bisphenol A results in increased reactive oxygen species biosynthetic process], in Macrophages (PMID 25565130)

Compound: prolinedithiocarbamate (MeSH C066229)
